An enzyme

## Reaction
* ethanol + acceptor = acetaldehyde + reduced acceptor

## Reactions in KEGG
* Ethanol + N,N-Dimethyl-4-nitrosoaniline <=> Acetaldehyde + 4-(Hydroxylamino)-N,N-dimethylaniline (R09552)

## Substrates
* ethanol; acceptor

## Products
* acetaldehyde; reduced acceptor

This enzyme is alcohol dehydrogenase (nicotinoprotein).
EC 1.1.99.36
Class: Oxidoreductases > Acting on the CH-OH group of donors > With unknown physiological acceptors
Systematic name: ethanol:acceptor oxidoreductase
Also called: NDMA-dependent alcohol dehydrogenase; nicotinoprotein alcohol dehydrogenase; np-ADH; ethanol:N,N-dimethyl-4-nitrosoaniline oxidoreductase

## Comment
* Contains Zn2+. Nicotinoprotein alcohol dehydrogenases are unique medium-chain dehydrogenases/reductases (MDR) alcohol dehydrogenases that have a tightly bound NAD+/NADH cofactor that does not dissociate during the catalytic process. Instead, the cofactor is regenerated by a second substrate or electron carrier. While the in vivo electron acceptor is not known, N,N-dimethyl-4-nitrosoaniline (NDMA), which is reduced to 4-(hydroxylamino)-N,N-dimethylaniline, can serve this function in vitro. The enzyme from the Gram-positive bacterium Amycolatopsis methanolica can accept many primary alcohols as substrates, including benzylalcohol [1].

## Orthologs
* alcohol dehydrogenase (nicotinoprotein) (K00119)

## History
* EC 1.1.99.36 created 2010

## References
* Van Ophem PW et al. Nicotinoprotein [NAD(P)-containing] alcohol/aldehyde oxidoreductases. Purification and characterization of a novel type from Amycolatopsis methanolica. Eur J Biochem 212:819-26 (1993) PMID:8385013
* Piersma SR et al. Optical spectroscopy of nicotinoprotein alcohol dehydrogenase from Amycolatopsis  methanolica: a comparison with horse liver alcohol dehydrogenase and UDP-galactose epimerase. Biochemistry 37:3068-77 (1998) PMID:9485460
* Schenkels P and Duine JA. Nicotinoprotein (NADH-containing) alcohol dehydrogenase from Rhodococcus erythropolis DSM 1069: an efficient catalyst for coenzyme-independent oxidation of a broad spectrum of alcohols and the interconversion of alcohols and aldehydes. Microbiology 146 ( Pt 4):775-85 (2000) PMID:10784035
* Piersma SR et al. Inhibition of nicotinoprotein (NAD+-containing) alcohol dehydrogenase by trans-4-(N,N-dimethylamino)-cinnamaldehyde binding to the active site. J Protein Chem 22:457-61 (2003) PMID:14690248
* Norin A et al. Nicotinoprotein (NAD+ -containing) alcohol dehydrogenase: structural relationships and functional interpretations. Cell Mol Life Sci 60:999-1006 (2003) PMID:12827287
